# Desoxycorticosterone acetate (USP)
KEGG drug D03698
Also called: Doca (TN)

## Properties
Formula: C23H32O4
Exact mass: 372.2301
Mol weight: 372.50

## Efficacy
Salts metabolic regulator, Mineralocorticoid receptor agonist

## Targets
NR3C2 (MR)

## Pathways of the targets
Aldosterone-regulated sodium reabsorption (hsa04960)

## Classification
Anatomical Therapeutic Chemical (ATC) classification > H SYSTEMIC HORMONAL PREPARATIONS, EXCL. SEX HORMONES AND INSULINS > H02 CORTICOSTEROIDS FOR SYSTEMIC USE > H02A CORTICOSTEROIDS FOR SYSTEMIC USE, PLAIN > H02AA Mineralocorticoids > H02AA03 Desoxycortone
Target-based classification of drugs > Nuclear receptors > Estrogen like receptors > 3-Ketosteroid receptor > NR3C2 (MR)

## Comment
Desoxycorticosterone is called Desoxycortone in INN.
Name previously used: Deoxycortone
Adrenocortical steroid
Same as: C14554
ATC code: H02AA03
Chemical structure group: DG00507

## Cross-references
CAS: 56-47-3
PubChem: 17397791
ChEBI: 34671
LigandBox: D03698
J-GLOBAL: J4.569A
